# FOXK1 (forkhead box K1)

Organism: Homo sapiens
Source: CollecTRI2
Regulator class: DNA-binding transcription factor
Content: signed links from curated resources and from text mining of abstracts (ExTRI2); counts in brackets are statements of an increase or a decrease

Activated targets (33):
- ABCB1 (ATP binding cassette subfamily B member 1): ExTRI2; PMID 33300075
- AKT1 (AKT serine/threonine kinase 1): ExTRI2; PMID 30312701, 28632723, 35536149
- ALDH1A1 (aldehyde dehydrogenase 1 family member A1): ExTRI2; PMID 31054270
- CCDC43 (coiled-coil domain containing 43): ExTRI2; PMID 30562730
- CCND1 (cyclin D1): ExTRI2 (4 up, 0 down); PMID 28551547, 28267429, 32363163, 30018719
- CCNE1 (cyclin E1): ExTRI2; PMID 32363163
- CDC25A (cell division cycle 25A): ExTRI2 (2 up, 0 down); PMID 37173384
- CDK4 (cyclin dependent kinase 4): ExTRI2 (3 up, 0 down); PMID 37173384, 32363163
- CDK6 (cyclin dependent kinase 6): ExTRI2; PMID 32363163
- CEBPA (CCAAT enhancer binding protein alpha): ExTRI2; PMID 37889840
- CTNNB1 (catenin beta 1): ExTRI2 (3 up, 0 down); PMID 28551547, 28267429, 30018719
- EPCAM (epithelial cell adhesion molecule): ExTRI2; PMID 31054270
- FABP4 (fatty acid binding protein 4): ExTRI2; PMID 37889840
- HIF1A (hypoxia inducible factor 1 subunit alpha): ExTRI2; PMID 29861159, 35412849
- HK2 (hexokinase 2): ExTRI2 (2 up, 0 down); PMID 30312701, 30700909, 32550913
- JAK1 (Janus kinase 1): ExTRI2; PMID 37043129
- JAK2 (Janus kinase 2): ExTRI2; PMID 37043129
- MAZ (MYC associated zinc finger protein): ExTRI2; PMID 32268297
- MIR32 (microRNA 32): ExTRI2; PMID 33841568, 30881496
- MLIP (muscular LMNA interacting protein): ExTRI2; PMID 12446708
- MMP9 (matrix metallopeptidase 9): ExTRI2 (3 up, 1 down); PMID 30744670, 32214200, 33300075
- MYC (MYC proto-oncogene, bHLH transcription factor): ExTRI2 (3 up, 0 down); PMID 28267429, 28551547, 30018719
- PPARG (peroxisome proliferator activated receptor gamma): ExTRI2 (3 up, 0 down); PMID 37889840
- PPP3CA (protein phosphatase 3 catalytic subunit alpha): ExTRI2 (2 up, 0 down); PMID 29794466, 33098545
- SNAI1 (snail family transcriptional repressor 1): ExTRI2 (3 up, 0 down); PMID 29456714, 34095464
- STAT1 (signal transducer and activator of transcription 1): ExTRI2; PMID 35081346
- STAT2 (signal transducer and activator of transcription 2): ExTRI2; PMID 35081346
- STAT3 (signal transducer and activator of transcription 3): ExTRI2; PMID 37043129
- TNF (tumor necrosis factor): GEREDB; PMID 11179036
- TNNT2 (troponin T2, cardiac type): ExTRI2; PMID 37036809
- TWIST1 (twist family bHLH transcription factor 1): ExTRI2; PMID 26732382, 33300075
- VEGFC (vascular endothelial growth factor C): ExTRI2; PMID 32138762
- VIM (vimentin): ExTRI2 (2 up, 0 down); PMID 27882939, 33300075, 32363163

Repressed targets (11):
- FOXO4 (forkhead box O4): ExTRI2 (0 up, 3 down); PMID 22956541, 20013826
- PTEN (phosphatase and tensin homolog): ExTRI2; PMID 33841568
- VEGFA (vascular endothelial growth factor A): ExTRI2; PMID 26732382
- CDH2 (cadherin 2): ExTRI2 (1 up, 2 down); PMID 37013185, 28267429, 32363163
- CTSA (cathepsin A): ExTRI2, NTNU Curated (0 up, 2 down); PMID 17670796
- CDH1 (cadherin 1): ExTRI2 (0 up, 2 down); PMID 28267429, 33300075, 32363163
- MMP1 (matrix metallopeptidase 1): ExTRI2; PMID 30744670
- CDKN1A (cyclin dependent kinase inhibitor 1A): ExTRI2 (1 up, 2 down); PMID 22716292, 29050292, 12446708, 26468278
- CDH5 (cadherin 5): ExTRI2; PMID 30744670
- MEF2C (myocyte enhancer factor 2C): ExTRI2 (1 up, 2 down); PMID 22956541, 35642035
- CCL2 (C-C motif chemokine ligand 2): ExTRI2 (1 up, 1 down); PMID 29186685

Targets with no sign in the literature, given a positive sign by the database's default rules (13):
- CCN2 (cellular communication network factor 2): ExTRI2; PMID 33098545
- CDKN2A (cyclin dependent kinase inhibitor 2A): ExTRI2; PMID 32550913
- DHFR (dihydrofolate reductase): ExTRI2; PMID 22740631
- LARS1 (leucyl-tRNA synthetase 1): ExTRI2; PMID 37852413
- LDHA (lactate dehydrogenase A): ExTRI2; PMID 32550913
- MB (myoglobin): ExTRI2; PMID 8007964
- NXPH4 (neurexophilin 4): ExTRI2; PMID 37602314
- PPARA (peroxisome proliferator activated receptor alpha): ExTRI2; PMID 37209098
- SCN5A (sodium voltage-gated channel alpha subunit 5): NTNU Curated; PMID 10551797
- TFDP1 (transcription factor Dp-1): ExTRI2; PMID 22740631
- TIMM22 (translocase of inner mitochondrial membrane 22): ExTRI2; PMID 37852413
- TP53BP1 (tumor protein p53 binding protein 1): ExTRI2; PMID 32783940
- TYMS (thymidylate synthetase): ExTRI2; PMID 22740631
